L-threonine biosynthesis in Aspergillus nidulans (strain FGSC A4 / ATCC 38163 / CBS 112.46 / NRRL 194 / M139) (Emericella nidulans)

Class: Amino-acid biosynthesis

Sub-pathway: L-threonine from L-aspartate
Step 3 of 5: Homoserine dehydrogenase, gene AN2882, UniProt Q5B998, EC 1.1.1.3
  L-aspartate 4-semialdehyde + NADPH + H(+) => L-homoserine + NADP(+) [RHEA:15761]
  L-aspartate 4-semialdehyde + NADH + H(+) => L-homoserine + NAD(+) [RHEA:15757]
  Cofactors: a metal cation
  Function: Catalyzes the conversion of L-aspartate-beta-semialdehyde (L-Asa) to L-homoserine (L-Hse), the third step in the biosynthesis of amino acids that derive from aspartate (the aspartate family of amino acids), including methionine and threonine, the latter of which is a precursor to isoleucine; production of homoserine leads to a branch-point in the pathway as it can either be O-phosphorylated for processing to threonine, or O-acylated for processing to methionine.
  Evidence for the pathway: by similarity
